MNXR177621: lipoate--GcvH protein ligase

Reaction: diphosphate + AMP + a [glycine-cleavage complex H protein] N6-[(R)-lipoyl]-L-lysine = (R)-lipoate + ATP + Apo-GcvH
Not balanced or not checked.
EC numbers: 2.7.7.63 (Transferred entry: 6.3.1.20)

The same reaction in each source database:
- ModelSEED rxn25981 (lipoate--GcvH protein ligase; RXN0-1141.c): ATP + H+ + (R)-Lipoic acid + Apo-GcvH = PPi + AMP + PROTEIN-LIPOYLLYSINE
